Automatic matches of the figure's words to Homo sapiens gene names (unchecked): VLDLR, DAB1, FYN, MTOR, GSK3B

Caption: Reelin signaling pathway in adult synaptic plasticity. Reelin binds to the lipoprotein receptors apolipoprotein receptor 2 (ApoER2) and very-low-density lipoprotein receptor (VLDLR) which causes receptor clustering and the src family tyrosine kinases (SFK) tyrosine phosphorylation of the intracellular adaptor protein Disabled-1 (Dab1), which results in the phosphorylation of N-methyl-D-aspartate receptor (NMDAR; D’Arcangelo et al., , ; Weeber et al., ; Niu et al., ; Beffert et al., ; Chen et al., ; Qiu et al., ; Qiu and Weeber, ; Burrell et al., ; Divekar et al., ). A subsequent increase in calcium influx leads to depolarization of the post-synaptic membrane and α-amino-3-hydroxy-5-methyl-4-isoxazolepropionic acid receptor (AMPAR) insertion (Weeber et al., ; Qiu et al., ; Qiu and Weeber, ). A consequence of the increase in Ca2+ influx and depolarization of the cell is increased CREB phosphorylation and protein synthesis, which ultimately results in increased synaptic plasticity and learning and memory (Niu et al., ; Rogers et al., , ). Another result of Dab1 phosphorylation is activation of phosphatidylinositol-3-kinase (PI3K), protein kinase B (PKB/Akt), and modulation of Glycogen synthase kinase 3 beta (GSK3β), which inhibits Tau phosphorylation (Beffert et al., ). Phosphorylation of Dab1 also regulates the conversion of p35 to p25 and results in activation of CDK5, also responsible for Tau phosphorylation (Beffert et al., ).
Paper: Reelin Proteolysis Affects Signaling Related to Normal Synapse Function and Neurodegeneration. April L. Lussier, et al. Front Cell Neurosci. 2016;10:75. PMC4809875, F1
Pathway figure: Reelin signaling pathway in adult synaptic plasticity
